Curated chemical-gene interactions, Comparative Toxicogenomics Database
Organism: Homo sapiens

The compound results in increased secretion of protein:
- CXCL8, IL1B, TNF (PMID 23194525)

The compound results in increased expression of:
- CYP2D6 (PMID 19087767)

The compound results in decreased expression of mRNA:
- HSPB1 (PMID 24403454)

The compound results in decreased expression of protein:
- SOX2 (PMID 25202061)

Interactions in context:
- MYD88 protein affects the reaction [the compound results in increased secretion of CXCL8 protein] (PMID 23194525)
- TLR4 protein affects the reaction [the compound results in increased secretion of CXCL8 protein] (PMID 23194525)
- CYP2D6 protein results in increased metabolism of the compound (PMID 19087767)
- the compound results in increased expression of and results in increased secretion of IFNG protein (PMID 20732368, 22531483)
- the compound results in increased expression of and results in increased secretion of IL17A protein (PMID 22531483)
- the compound results in increased expression of and results in increased secretion of IL1B protein (PMID 22531483)
- the compound results in increased expression of and results in increased secretion of TNF protein (PMID 20732368)

Effects on cell and tissue processes:
- the compound affects dendritic cell homeostasis, in Dendritic Cells (PMID 18791928)
- the compound results in increased dendritic cell proliferation, in Dendritic Cells (PMID 18791928)
- the compound results in increased immunoglobulin production involved in immunoglobulin-mediated immune response, in Blood (PMID 23351405)
- the compound promotes the reaction [Gemcitabine results in increased positive regulation of cell death], in Pancreas, Cell Line, Tumor (PMID 24403454)
- the compound results in increased positive regulation of cytokine production involved in inflammatory response, in Monocytes, Cell Line (PMID 23194525)
- the compound results in increased positive regulation of T cell cytokine production, in Blood, CD4-Positive T-Lymphocytes (PMID 20732368)
- the compound results in increased positive regulation of T cell cytokine production, in Blood, CD8-Positive T-Lymphocytes (PMID 20732368)
- the compound affects positive regulation of T-helper 17 type immune response, in Blood, Monocytes, Cells, Cultured (PMID 22531483)
- the compound affects positive regulation of T-helper 1 cell cytokine production, in Blood, Monocytes, Cells, Cultured (PMID 22531483)
- the compound affects positive regulation of T-helper 1 type immune response, in Blood, Monocytes, Cells, Cultured (PMID 22531483)
- the compound affects regulation of dendritic cell differentiation, in Dendritic Cells (PMID 18791928)
- the compound results in increased T cell activation involved in immune response, in Blood, CD4-Positive T-Lymphocytes (PMID 20732368)
- the compound results in increased T cell activation involved in immune response, in Blood, CD8-Positive T-Lymphocytes (PMID 20732368)

Compound: Active Hexose Correlated Compound (MeSH C499366)
